Kinetic measurements of one enzymatic reaction
Aeromonas hydrophila: Endoribonucleases producing other than XX-phosphomonoesters (EC 3.1.27), Q07465. Source: Relatedness of a periplasmic, broad-specificity RNase from Aeromonas hydrophila to RNase I of Escherichia coli and to a family of eukaryotic RNases (PMID 7685334).
  - forward direction; rate law Michaelis-Menten; recombinant; 22 °C; concentration(unknown compound) 2e-06 katal l^-1, Vmax 8.333e-07 M s^-1, Km(Cytidylyl-(3',5')-adenosine) 0.001 M, concentration(Cytidylyl-(3',5')-adenosine) 2.5e-05 to 0.0002 M
  - forward direction; rate law Michaelis-Menten; recombinant; 22 °C; Km(Cytidylyl-(3',5')-adenosine) 0.0002 M, concentration(Cytidylyl-(3',5')-adenosine) 2.5e-05 to 0.0002 M, concentration(unknown compound) 2.667e-05 katal l^-1, Vmax 1.383e-06 M s^-1
Bos taurus: pancreatic ribonuclease (EC 4.6.1.18), RNASE1 (P61823). Source: Relatedness of a periplasmic, broad-specificity RNase from Aeromonas hydrophila to RNase I of Escherichia coli and to a family of eukaryotic RNases (PMID 7685334).
  - forward direction; tissue pancreas; rate law Michaelis-Menten; 22 °C; Km(Cytidylyl-(3',5')-adenosine) 3e-05 M, concentration(Cytidylyl-(3',5')-adenosine) 2.5e-05 to 0.0002 M, concentration(unknown compound) 0.0008 mg/ml, Vmax 9.833e-07 M s^-1

Reaction: H2O + Cytidylyl-(3',5')-adenosine <-> CMP + Adenosine (SABIO-RK)